Organism: Bos taurus
Type: enzyme
EC: 2.4.1.41
General function: Cell wall/membrane/envelope biogenesis
Specific function: Catalyzes the initial reaction in O-linked oligosaccharide biosynthesis, the transfer of an N-acetyl-D-galactosamine residue to a serine or threonine residue on the protein receptor. May participate in synthesis of oncofetal fibronectin. Has activity toward Muc1a, Muc2, EA2 and fibronectin peptides (By similarity).

## Pathways
Protein glycosylation; Protein modification

## Associated metabolites
N-Acetylgalactosamine; Sucrose; Uridine diphosphategalactose; Uridine diphosphate-N-acetylgalactosamine; Calcium; Manganese; UDP-L-rhamnose

Protein: Polypeptide N-acetylgalactosaminyltransferase 6 (gene GALNT6, UniProt Q5EA41, BMDBP00381)